Reaction catalysed:
- xylitol + NAD(+) = D-xylose + NADH + H(+)
Rhea reactions: xylitol + NAD(+) = D-xylose + NADH + H(+) (RHEA:27441)
Pathways recorded on its proteins:
- Carbohydrate metabolism; D-xylose degradation (22)
- Carbohydrate degradation; L-arabinose degradation via L-arabinitol; D-xylulose 5-phosphate from L-arabinose (fungal route) (1)

Swiss-Prot proteins (23 in 22 organisms):
- Arthroderma otae (strain ATCC MYA-4605 / CBS 113480) (Microsporum canis): xyrA (C5FFQ7)
- Aspergillus clavatus (strain ATCC 1007 / CBS 513.65 / DSM 816 / NCTC 3887 / NRRL 1 / QM 1276 / 107): xyrA (A1CRI1)
- Aspergillus fischeri (strain ATCC 1020 / DSM 3700 / CBS 544.65 / FGSC A1164 / JCM 1740 / NRRL 181 / WB 181) (Neosartorya fischeri): xyrA (A1D4E3)
- Aspergillus flavus (strain ATCC 200026 / FGSC A1120 / IAM 13836 / NRRL 3357 / JCM 12722 / SRRC 167): xyrA (B8N195)
- Aspergillus fumigatus (strain ATCC MYA-4609 / CBS 101355 / FGSC A1100 / Af293) (Neosartorya fumigata): xyrA (Q4WJT9)
- Aspergillus fumigatus (strain CBS 144.89 / FGSC A1163 / CEA10) (Neosartorya fumigata): xyrA (B0XNR0)
- Aspergillus nidulans (strain FGSC A4 / ATCC 38163 / CBS 112.46 / NRRL 194 / M139) (Emericella nidulans): xyrA (Q5BGA7)
- Aspergillus niger: xyrA (Q9P8R5)
- Aspergillus niger (strain ATCC MYA-4892 / CBS 513.88 / FGSC A1513): xyrA (A2Q8B5)
- Aspergillus oryzae (strain ATCC 42149 / RIB 40) (Yellow koji mold): xyrA (Q2UKD0)
- Aspergillus terreus (strain NIH 2624 / FGSC A1156): xyrA (Q0CUL0)
- Candida boidinii (Yeast): XYL1 (Q8X195)
- Candida tenuis (Yeast) (Yamadazyma tenuis): XYL1 (O74237)
- Candida tropicalis (Yeast): xyrA (O13283), xyrB (P87039)
- Kluyveromyces lactis (strain ATCC 8585 / CBS 2359 / DSM 70799 / NBRC 1267 / NRRL Y-1140 / WM37) (Yeast) (Candida sphaerica): XYL1 (P49378)
- Lodderomyces parapsilosis (Yeast) (Candida parapsilosis): XYL1 (Q6Y0Z3)
- Meyerozyma guilliermondii (strain ATCC 6260 / CBS 566 / DSM 6381 / JCM 1539 / NBRC 10279 / NRRL Y-324) (Yeast) (Candida guilliermondii): XYL1 (O94735)
- Pachysolen tannophilus (Yeast): P78736
- Saccharomyces cerevisiae (strain ATCC 204508 / S288c) (Baker's yeast): GRE3 (P38715)
- Scheffersomyces shehatae (Yeast) (Candida shehatae): XYL1 (Q9P430)
- Scheffersomyces stipitis (strain ATCC 58785 / CBS 6054 / NBRC 10063 / NRRL Y-11545) (Yeast) (Pichia stipitis): XYL1 (P31867)
- Trichoderma reesei (Filamentous fungus) (Hypocrea jecorina): xyl1 (Q876L8)

This is EC 1.1.1.430, D-xylose reductase (NADH).
Class: Oxidoreductases (EC 1.-.-.-) > Acting on the CH-OH group of donors (EC 1.1.-.-) > With NAD(+) or NADP(+) as acceptor (EC 1.1.1.-)
Comments:
- Xylose reductases catalyze the reduction of xylose to xylitol, the initial reaction in the fungal D-xylose degradation pathway.
- Most of the enzymes exhibit a strict requirement for NADPH (cf. EC 1.1.1.431).
- Some D-xylose reductases have dual cofactor specificity, though they still prefer NADPH to NADH (cf. EC 1.1.1.307).
- The enzyme from Candida parapsilosis is a rare example of a xylose reductase that significantly prefers NADH, with Km and Vmax values for NADH being 10-fold lower and 10-fold higher, respectively, than for NADPH.
